IL2 signaling events mediated by PI3K

Organism: Homo sapiens
Source: NCI-Nature Pathway Interaction Database il2_pi3kpathway

Outcomes:
- cell survival: activated by: BCL-X (BCL2L1)
- cell survival: activated by: BCL2 {O-phospho-L-serine at 70}
- cell survival: activated by: FOXO3a {inactive, O-phospho-L-threonine at 32}
- cell survival: activated by: Myb
- actin cytoskeleton organization: activated by: PKC zeta (PRKCZ) {active}
- cell proliferation: activated by: glucosylceramide
- cell proliferation: activated by: MYC
- cell proliferation: activated by: sphingomyelin
- T cell proliferation: activated by: PKC zeta (PRKCZ) {active}

Steps (the source gives no order; links and order are inferred where one step's product is used by another):

Step 1
Equation: PI-4-5-P2 => PI-3-4-5-P3
Takes place in: plasma membrane
Catalyst: IL2/IL2R alpha/beta/gamma/JAK1/LCK/JAK3/SHC/GAB2/GRB2/SOS1/SHP2/PI3K {active} [integral to membrane]
Where:
  IL2/IL2R alpha/beta/gamma/JAK1/LCK/JAK3/SHC/GAB2/GRB2/SOS1/SHP2/PI3K {active} = complex of P110-alpha (PIK3CA), JAK3 {active, O4'-phospho-L-tyrosine at 980, O4'-phospho-L-tyrosine at 981}, JAK1 {active, O4'-phospho-L-tyrosine at 1022, O4'-phospho-L-tyrosine at 1023}, SHC (SHC1) {O-phospho-L-serine, O4'-phospho-L-tyrosine at 349, O4'-phospho-L-tyrosine at 350, O4'-phospho-L-tyrosine at 427}, PIK3R1 {O4'-phospho-L-tyrosine}, GAB2 {O4'-phospho-L-tyrosine at 614, O4'-phospho-L-tyrosine at 643}, SHP2 (PTPN11) {O4'-phospho-L-tyrosine}, IL2R beta (IL2RB) {O4'-phospho-L-tyrosine at 364, O4'-phospho-L-tyrosine at 381, O4'-phospho-L-tyrosine at 384, O4'-phospho-L-tyrosine at 387, O4'-phospho-L-tyrosine at 418, O4'-phospho-L-tyrosine at 536}, IL2R gamma (IL2RG) {O4'-phospho-L-tyrosine}, Lck {active, O4'-phospho-L-tyrosine at 394}, Grb2, IL2R alpha (IL2RA), IL2 {O-glycosyl-L-threonine at 23}, SOS1
References, PMID: 1652056, 9029085
Leads to: step 2

Step 2: Transport with reaction
Equation: Akt1 [cytoplasm] => Akt1 {active, O-phospho-L-threonine at 308, O-phospho-L-serine at 473} [plasma membrane]
Catalyst: PI-3-4-5-P3 [plasma membrane] | IL2/IL2R alpha/beta/gamma/JAK1/LCK/JAK3/SHC/GAB2/GRB2/SOS1/SHP2/PI3K {active} [integral to membrane]
References, PMID: 9162082, 8617294, 10982827, 9108028, 12525482
Leads to: step 17, step 5, step 10, step 18

Step 3
Equation: RAC1/GDP {inactive, form 1} + GTP => GDP + RAC1/GTP {active, form 1}
Catalyst: PI3K {active, form 1}
Activated by: the process natural killer cell activation
Where:
  RAC1/GDP {inactive, form 1} = complex of Rac1, GDP
  RAC1/GTP {active, form 1} = complex of Rac1, GTP
  PI3K {active, form 1} = complex of P110-alpha (PIK3CA), PIK3R1
References, PMID: 12393431
Leads to: step 4

Step 4: Transport with reaction
Equation: Akt1 [cytoplasm] => Akt1 {active, O-phospho-L-threonine at 308, O-phospho-L-serine at 473} [plasma membrane]
Catalyst: RAC1/GTP {active, form 1}
Activated by: the process natural killer cell activation
References, PMID: 12393431
Leads to: step 17, step 5, step 10, step 18

Step 5
Equation: mTOR => mTOR {active, O-phospho-L-serine at 2448}
Catalyst: Akt1 {active, O-phospho-L-threonine at 308, O-phospho-L-serine at 473} [plasma membrane]
References, PMID: 1614535
Leads to: step 14, step 10, step 6, step 15, step 11

Step 6
Equation: p70S6K (RPS6KB1) => p70S6K (RPS6KB1) {active, phosphorylated residue}
Catalyst: mTOR {active, O-phospho-L-serine at 2448}
Negative regulators: cAMP
References, PMID: 9162082, 7760801, 1614535, 7528328
Leads to: step 9, step 10, step 7

Step 7
Equation: E2F1 {inactive} => E2F1 {active}
Takes place in: nucleus
Catalyst: p70S6K (RPS6KB1) {active, phosphorylated residue}
Activated by: the process positive regulation of cyclin-dependent protein kinase activity
References, PMID: 10373522
Leads to: step 8

Step 8: Gene expression
Product: Myb
Activated by: the process positive regulation of NF-kappaB transcription factor activity | E2F1 {active} [nucleus]
References, PMID: 3523754, 11486019
Leads to: cell survival

Step 9
Equation: 40S S6 ribosomal protein /40s Ribosomal subunit/eIF3 {form 2} => 40S S6 ribosomal protein /40s Ribosomal subunit/eIF3 {form 1}
Catalyst: p70S6K (RPS6KB1) {active, phosphorylated residue}
Where:
  40S S6 ribosomal protein /40s Ribosomal subunit/eIF3 {form 2} = complex of 40S S6 ribosomal protein (RPS6), eIF3 (EIF3A), 40s Ribosomal subunit
  40S S6 ribosomal protein /40s Ribosomal subunit/eIF3 {form 1} = complex of eIF3 (EIF3A), 40S S6 ribosomal protein (RPS6) {active}, 40s Ribosomal subunit
References, PMID: 10373522

Step 10: Complex assembly
Equation: TERT + HSP90 (HSP90AA1) [cytoplasm] + mTOR {active, O-phospho-L-serine at 2448} + Akt1 {active, O-phospho-L-threonine at 308, O-phospho-L-serine at 473} [plasma membrane] + p70S6K (RPS6KB1) {active, phosphorylated residue} => AKT1/mTOR/p70S6K/Hsp90/TERT {active}
Activated by: the process natural killer cell activation
Where:
  AKT1/mTOR/p70S6K/Hsp90/TERT {active} = complex of mTOR {active, O-phospho-L-serine at 2448}, HSP90 (HSP90AA1), TERT {active}, p70S6K (RPS6KB1) {active, phosphorylated residue}, Akt1 {active, O-phospho-L-threonine at 308, O-phospho-L-serine at 473}
References, PMID: 15843522

Step 11
Equation: CaM/Ca2+/Calcineurin A alpha-beta B1 => CaM/Ca2+/Calcineurin A alpha-beta B1 {active, form 1}
Catalyst: mTOR {active, O-phospho-L-serine at 2448}
Where:
  CaM/Ca2+/Calcineurin A alpha-beta B1 = complex of Calcineurin A alpha-beta B1, CaM, Ca2+
  Calcineurin A alpha-beta B1 = any of Calcineurin A alpha B1, Calcineurin A beta B1
  CaM/Ca2+/Calcineurin A alpha-beta B1 {active, form 1} = complex of Calcineurin A alpha-beta B1, CaM, Ca2+
References, PMID: 9771966, 7543780
Leads to: step 12

Step 12
Equation: NFAT1-c-4 (NFATC2) {inactive} => NFAT1-c-4 (NFATC2) {active}
Takes place in: nucleus
Catalyst: CaM/Ca2+/Calcineurin A alpha-beta B1 {active, form 1}
References, PMID: 7543780
Leads to: step 13

Step 13: Gene expression
Product: BCL2 {O-phospho-L-serine at 70}
Activated by: NFAT1-c-4 (NFATC2) {active} [nucleus]
References, PMID: 9771966
Leads to: cell survival

Step 14: Gene expression
Product: BCL2 {O-phospho-L-serine at 70}
Activated by: mTOR {active, O-phospho-L-serine at 2448}
References, PMID: 9108028, 7736574
Leads to: cell survival

Step 15: Transport
Equation: NF kappa B1 p50/RelA {active, form 4} [cytoplasm] => NF kappa B1 p50/RelA {active, form 4} [nucleus]
Catalyst: mTOR {active, O-phospho-L-serine at 2448}
Where:
  NF kappa B1 p50/RelA {active, form 4} = complex of NF kappa B1 p50 (NFKB1) {O-phospho-L-serine}, RelA
References, PMID: 7543780
Leads to: step 16

Step 16: Complex assembly
Inputs: NF kappa B1 p50/RelA {active, form 4}
Takes place in: nucleus

Step 17
Equation: FOXO3a => FOXO3a {inactive, O-phospho-L-threonine at 32}
Takes place in: nucleus
Catalyst: Akt1 {active, O-phospho-L-threonine at 308, O-phospho-L-serine at 473} [plasma membrane]
References, PMID: 11994454
Leads to: cell survival

Step 18: Gene expression
Product: MYC
Takes place in: nucleus
Activated by: Akt1 {active, O-phospho-L-threonine at 308, O-phospho-L-serine at 473} [plasma membrane]
References, PMID: 9108028
Leads to: cell proliferation

Step 19
Equation: ceramide + Phosphatidylcholine => DAG + sphingomyelin
Catalyst: SMS (SGMS1)
Negative regulators: ASM (SMPD1)
References, PMID: 15271800
Leads to: cell proliferation

Step 20
Equation: PKC zeta (PRKCZ) => PKC zeta (PRKCZ) {active}
Catalyst: IL2/IL2R alpha/beta/gamma/JAK1/LCK/JAK3/SHC/GAB2/GRB2/SOS1/SHP2/PI3K {active} [integral to membrane]
References, PMID: 7737351, 9029085
Leads to: T cell proliferation, actin cytoskeleton organization

Step 21: Gene expression
Product: BCL-X (BCL2L1)
Activated by: IL2/IL2R beta/gamma/JAK1/LCK/JAK3/PI3K {active} [integral to membrane]
Where:
  IL2/IL2R beta/gamma/JAK1/LCK/JAK3/PI3K {active} = complex of PIK3R1 {O4'-phospho-L-tyrosine}, JAK1, P110-alpha (PIK3CA), JAK3, IL2R beta (IL2RB) {O4'-phospho-L-tyrosine at 381, O4'-phospho-L-tyrosine at 384, O4'-phospho-L-tyrosine at 387, O4'-phospho-L-tyrosine at 418, O4'-phospho-L-tyrosine at 536}, IL2R gamma (IL2RG) {O4'-phospho-L-tyrosine}, Lck {active, O4'-phospho-L-tyrosine at 394}, IL2 {O-glycosyl-L-threonine at 23}
References, PMID: 9092570
Leads to: cell survival

Step 22
Equation: ceramide + UDP-D-glucose => glucosylceramide
Catalyst: GCS (UGCG)
References, PMID: 15271800
Leads to: cell proliferation

Step 23
Equation: ASM (SMPD1) => ASM (SMPD1) {inactive}
Catalyst: IL2/IL2R alpha/beta/gamma/JAK1/LCK/JAK3/SHC/GAB2/GRB2/SOS1/SHP2/PI3K {active} [integral to membrane]
Activated by: the process natural killer cell activation
References, PMID: 15271800

Step 24
Equation: GCS (UGCG) => GCS (UGCG) {active}
Catalyst: IL2/IL2R alpha/beta/gamma/JAK1/LCK/JAK3/SHC/GAB2/GRB2/SOS1/SHP2/PI3K {active} [integral to membrane]
Activated by: the process natural killer cell activation
References, PMID: 15271800

Step 25
Equation: SMS (SGMS1) => SMS (SGMS1) {active}
Catalyst: IL2/IL2R alpha/beta/gamma/JAK1/LCK/JAK3/SHC/GAB2/GRB2/SOS1/SHP2/PI3K {active} [integral to membrane]
Activated by: the process natural killer cell activation
References, PMID: 15271800

Members (36): AKT1, BCL2, BCL2L1, E2F1, EIF3A, FOXO3, GAB2, GRB2, HSP90AA1, IL2, IL2RA, IL2RB, IL2RG, JAK1, JAK3, LCK, MTOR, MYB, MYC, NFATC2, NFKB1, P62158, PIK3CA, PIK3R1, PRKCZ, PTPN11, RAC1, RELA, RPS6, RPS6KB1, SGMS1, SHC1, SMPD1, SOS1, TERT, UGCG